BTG2: pathway-derived functional interactions
Reactome functional interaction network. Organism: Homo sapiens.

- BTG2 acts on [activation] CHAF1A, HOXB9, PRMT1.
- BTG2 is acted on by [expression control] GATA1, GATA2, TAL1.
- BTG2 is functionally linked, without direction, to [same complex, shared input] CNOT1, CNOT10, CNOT11, CNOT2, CNOT3, CNOT4, CNOT6, CNOT6L, CNOT7, CNOT8, CNOT9, TNKS1BP1.